Reaction class: C1d-C2c:X-*:C4a+X+X-C2b+X+X; C4a-C2b:O4a+*-*+X:C1d-C2c; X-X:C1d+*-*+C2b:*-*
KEGG reaction class RC01733 (atom-type changes at the reaction centre, the different atoms and the matched atoms)

Substrate-product pairs
  Trichloroethene / Chloral

Reactions
  Trichloroethene + NADPH + Oxygen + H+ <=> Chloral + NADP+ + H2O (R07099)
  Trichloroethene <=> Chloral (R09146)

Pathways
  Chloroalkane and chloroalkene degradation (rn00625)
  Metabolism of xenobiotics by cytochrome P450 (rn00980)
  Microbial metabolism in diverse environments (rn01120)

Orthologs
  cytochrome P450 family 1 subfamily A1 [EC:1.14.14.1] (K07408)
  cytochrome P450 family 1 subfamily A2 [EC:1.14.14.1] (K07409)
  cytochrome P450 family 2 subfamily E1 [EC:1.14.14.-] (K07415)
